Acrylamide (part 3 of 3)
Mus musculus, Comparative Toxicogenomics Database, MeSH D020106

- Acrylamide affects lipid catabolic process, in Sertoli Cells, Cell Line (PMID 28067054)
- [Acrylamide affects lipid catabolic process] which results in increased abundance of Malondialdehyde, in Thymus Gland (PMID 29168405)
- [Acrylamide affects lipid catabolic process] which results in increased abundance of Malondialdehyde, in Spleen (PMID 29168405)
- [Acrylamide affects lipid catabolic process] which results in increased abundance of Malondialdehyde, in Leydig Cells, Cell Line (PMID 28067054)
- [Acrylamide affects lipid catabolic process] which results in increased abundance of Malondialdehyde, in Sertoli Cells, Cell Line (PMID 28067054)
- Acrylamide results in increased lipid catabolic process, in Leydig Cells, Cell Line (PMID 31081568)
- [Acrylamide results in increased lipid catabolic process] which results in increased abundance of Malondialdehyde, in Leydig Cells, Cell Line (PMID 31081568)
- Carnitine inhibits the reaction [[Acrylamide affects lipid catabolic process] which results in increased abundance of Malondialdehyde], in Thymus Gland (PMID 29168405)
- Carnitine inhibits the reaction [[Acrylamide affects lipid catabolic process] which results in increased abundance of Malondialdehyde], in Spleen (PMID 29168405)
- Curcumin inhibits the reaction [[Acrylamide results in increased lipid catabolic process] which results in increased abundance of Malondialdehyde], in Leydig Cells, Cell Line (PMID 31081568)
- Acrylamide promotes the reaction [[1-Methyl-3-isobutylxanthine co-treated with Dexamethasone co-treated with INS1 protein] results in increased lipid droplet formation], in 3T3-L1 Cells (PMID 30409764)
- Acrylamide promotes the reaction [Streptozocin results in increased lipid droplet formation], in Liver (PMID 34896238)
- Acrylamide results in increased lipid droplet formation, in Liver (PMID 34896238)
- [Acrylamide co-treated with Alcohols] results in increased lipid oxidation, in Testis (PMID 25034941)
- [[Acrylamide co-treated with Alcohols] results in increased lipid oxidation] which results in increased abundance of Malondialdehyde, in Testis (PMID 25034941)
- Acrylamide results in increased lipid oxidation, in Cerebellum (PMID 32014472)
- Acrylamide results in increased lipid oxidation, in Epididymis, Spermatozoa (PMID 20158387)
- Acrylamide results in increased lipid oxidation, in Epididymis (PMID 20158387)
- [Acrylamide results in increased lipid oxidation] which results in increased abundance of Malondialdehyde, in Epididymis, Spermatozoa (PMID 20158387)
- [Acrylamide results in increased lipid oxidation] which results in increased abundance of Malondialdehyde, in Epididymis (PMID 20158387)
- [Acrylamide results in increased lipid oxidation] which results in increased abundance of Thiobarbituric Acid Reactive Substances, in Cerebellum (PMID 32014472)
- Dietary Fats promotes the reaction [[Acrylamide results in increased lipid oxidation] which results in increased abundance of Malondialdehyde], in Epididymis, Spermatozoa (PMID 20158387)
- Dietary Fats promotes the reaction [[Acrylamide results in increased lipid oxidation] which results in increased abundance of Malondialdehyde], in Epididymis (PMID 20158387)
- NLRP3 gene mutant form inhibits the reaction [Acrylamide results in increased lipid oxidation], in Cerebellum (PMID 32014472)
- NLRP3 gene mutant form inhibits the reaction [[Acrylamide results in increased lipid oxidation] which results in increased abundance of Thiobarbituric Acid Reactive Substances], in Cerebellum (PMID 32014472)
- Acrylamide affects luteinization, in Corpus Luteum (PMID 34906654)
- Acrylamide affects lymphocyte homeostasis, in Blood (PMID 29168405)
- Carnitine inhibits the reaction [Acrylamide affects lymphocyte homeostasis], in Blood (PMID 29168405)
- Acrylamide affects lysosome localization, in Embryo, Mammalian, Lysosomes (PMID 36997053)
- [Acrylamide affects oocyte development] which results in decreased meiotic metaphase II, in Ovary, Oocytes (PMID 39082229)
- Acrylamide results in increased microglial cell activation, in Prefrontal Cortex, Microglia (PMID 33872730)
- [NFE2L2 protein affects the susceptibility to Acrylamide] which affects microglial cell activation, in Prefrontal Cortex, Microglia (PMID 33872730)
- Acrylamide affects mitochondrion localization, in Embryo, Mammalian, Mitochondria (PMID 36997053)
- Acrylamide affects mitochondrion localization, in Oocytes, Mitochondria (PMID 34569336)
- Acrylamide affects mitochondrion organization, in Ovary, Mitochondria (PMID 39082229)
- Acrylamide affects NAD metabolic process, in Ovary (PMID 39082229)
- Acrylamide results in increased necrotic cell death, in Leydig Cells, Cell Line (PMID 31081568)
- Curcumin inhibits the reaction [Acrylamide results in increased necrotic cell death], in Leydig Cells, Cell Line (PMID 31081568)
- Acrylamide results in increased negative regulation of cell population proliferation, in Microglia, Cell Line, Transformed (PMID 32014472)
- N-(1,2,3,5,6,7-hexahydro-S-indacen-4-ylcarbamoyl)-4-(2-hydroxy-2-propanyl)-2-furansulfonamide inhibits the reaction [Acrylamide results in increased negative regulation of cell population proliferation], in Microglia, Cell Line, Transformed (PMID 32014472)
- NLRP3 protein promotes the reaction [Acrylamide results in increased negative regulation of cell population proliferation], in Microglia, Cell Line, Transformed (PMID 32014472)
- Acrylamide results in increased negative regulation of flagellated sperm motility, in Testis, Spermatozoa (PMID 21319176)
- Acrylamide results in increased negative regulation of histone acetylation, in Embryo, Mammalian (PMID 36599426)
- Acrylamide results in increased negative regulation of histone methylation, in Embryo, Mammalian (PMID 36599426)
- Acrylamide results in increased negative regulation of membrane potential, in Embryo, Mammalian (PMID 36599426)
- Acrylamide affects the reaction [[1-Methyl-3-isobutylxanthine co-treated with Dexamethasone co-treated with INS1 protein] results in increased negative regulation of mitotic cell cycle], in 3T3-L1 Cells (PMID 30409764)
- Acrylamide results in increased negative regulation of mitotic cell cycle, in Macrophages, Cell Line, Tumor (PMID 25531190)
- Acrylamide results in increased negative regulation of multicellular organism growth, in Body Regions (PMID 32014472)
- N-(1,2,3,5,6,7-hexahydro-S-indacen-4-ylcarbamoyl)-4-(2-hydroxy-2-propanyl)-2-furansulfonamide inhibits the reaction [Acrylamide results in increased negative regulation of multicellular organism growth], in Body Regions (PMID 32014472)
- Acrylamide results in increased negative regulation of neuron differentiation, in Cerebellum, Neural Stem Cells, Cell Line (PMID 29261810)
- Acrylamide results in increased negative regulation of neuron projection development, in Cerebellum, Neural Stem Cells, Cell Line (PMID 29261810)
- Acrylamide results in increased negative regulation of superoxide dismutase activity, in Cerebellum (PMID 32014472)
- NLRP3 gene mutant form inhibits the reaction [Acrylamide results in increased negative regulation of superoxide dismutase activity], in Cerebellum (PMID 32014472)
- Acrylamide results in decreased noradrenergic neuron development, in Somatosensory Cortex, Adrenergic Neurons, Axons (PMID 37540211)
- IL1B gene mutant form promotes the reaction [Acrylamide results in decreased noradrenergic neuron development], in Somatosensory Cortex, Adrenergic Neurons, Axons (PMID 37540211)
- Acrylamide affects oocyte development, in Ovary, Oocytes (PMID 39082229)
- Acrylamide results in decreased oocyte growth, in Oocytes (PMID 34569336)
- [Acrylamide affects ovarian follicle development] which results in increased ovarian follicle atresia, in Ovarian Follicle (PMID 39082229)
- Acrylamide affects ovarian follicle development, in Ovarian Follicle (PMID 39082229)
- Acrylamide results in decreased ovarian follicle development, in Ovarian Follicle (PMID 34569336, 39082229)
- Acrylamide results in increased positive regulation of apoptotic DNA fragmentation, in Cerebellum (PMID 32014472)
- N-(1,2,3,5,6,7-hexahydro-S-indacen-4-ylcarbamoyl)-4-(2-hydroxy-2-propanyl)-2-furansulfonamide inhibits the reaction [Acrylamide results in increased positive regulation of apoptotic DNA fragmentation], in Cerebellum (PMID 32014472)
- NLRP3 gene mutant form inhibits the reaction [Acrylamide results in increased positive regulation of apoptotic DNA fragmentation], in Cerebellum (PMID 32014472)
- Acrylamide results in increased positive regulation of apoptotic process, in Testis, Germ Cells (PMID 21319176)
- Acrylamide results in increased positive regulation of cell death, in Embryonic Stem Cells, Cells, Cultured (PMID 25786529)
- Acrylamide results in decreased positive regulation of cell population proliferation, in Macrophages, Cell Line, Tumor (PMID 25531190)
- Acrylamide results in decreased positive regulation of cell population proliferation, in Macrophages, Peritoneal, Cells, Cultured (PMID 25531190)
- Acetylcysteine inhibits the reaction [Acrylamide results in increased positive regulation of cellular senescence], in Macrophages, Cell Line, Tumor (PMID 25531190)
- Acrylamide results in increased positive regulation of cellular senescence, in Macrophages, Cell Line, Tumor (PMID 25531190)
- Acrylamide results in increased positive regulation of cellular senescence, in Macrophages, Peritoneal, Cells, Cultured (PMID 25531190)
- ATF3 protein promotes the reaction [Acrylamide results in increased positive regulation of cellular senescence], in Macrophages, Cell Line, Tumor (PMID 25531190)
- ATF3 protein promotes the reaction [Acrylamide results in increased positive regulation of cellular senescence], in Embryo, Mammalian, Fibroblasts, Cell Line, Transformed (PMID 25531190)
- pyrazolanthrone inhibits the reaction [Acrylamide results in increased positive regulation of cellular senescence], in Macrophages, Cell Line, Tumor (PMID 25531190)
- SB 203580 inhibits the reaction [Acrylamide results in increased positive regulation of cellular senescence], in Macrophages, Cell Line, Tumor (PMID 25531190)
- TRP53 protein promotes the reaction [Acrylamide results in increased positive regulation of cellular senescence], in Macrophages, Cell Line, Tumor (PMID 25531190)
- Acrylamide results in increased positive regulation of cytolysis, in Microglia, Cell Line, Transformed (PMID 32014472)
- 2-(2-amino-3-methoxyphenyl)-4H-1-benzopyran-4-one inhibits the reaction [Acrylamide results in increased positive regulation of ERK1 and ERK2 cascade], in Macrophages, Cell Line, Tumor (PMID 25531190)
- Acetylcysteine inhibits the reaction [Acrylamide results in increased positive regulation of ERK1 and ERK2 cascade], in Macrophages, Cell Line, Tumor (PMID 25531190)
- Acrylamide results in increased positive regulation of ERK1 and ERK2 cascade, in Macrophages, Cell Line, Tumor (PMID 25531190)
- Acetylcysteine inhibits the reaction [Acrylamide results in increased positive regulation of JNK cascade], in Macrophages, Cell Line, Tumor (PMID 25531190)
- Acrylamide results in increased positive regulation of JNK cascade, in Macrophages, Cell Line, Tumor (PMID 25531190)
- pyrazolanthrone inhibits the reaction [Acrylamide results in increased positive regulation of JNK cascade], in Macrophages, Cell Line, Tumor (PMID 25531190)
- Acrylamide results in increased positive regulation of microglial cell activation, in Microglia, Cell Line (PMID 37037409)
- LRRK2 promotes the reaction [Acrylamide results in increased positive regulation of microglial cell activation], in Microglia, Cell Line (PMID 37037409)
- Acrylamide results in increased positive regulation of neuron death, in Cerebellum, Purkinje Cells (PMID 32014472)
- N-(1,2,3,5,6,7-hexahydro-S-indacen-4-ylcarbamoyl)-4-(2-hydroxy-2-propanyl)-2-furansulfonamide inhibits the reaction [Acrylamide results in increased positive regulation of neuron death], in Cerebellum, Purkinje Cells (PMID 32014472)
- NLRP3 gene mutant form inhibits the reaction [Acrylamide results in increased positive regulation of neuron death], in Cerebellum, Purkinje Cells (PMID 32014472)
- Acrylamide results in increased positive regulation of NLRP3 inflammasome complex assembly, in Microglia, Cell Line, Transformed (PMID 32014472)
- Acrylamide results in increased positive regulation of NLRP3 inflammasome complex assembly, in Cerebellum (PMID 32014472)
- N-(1,2,3,5,6,7-hexahydro-S-indacen-4-ylcarbamoyl)-4-(2-hydroxy-2-propanyl)-2-furansulfonamide inhibits the reaction [Acrylamide results in increased positive regulation of NLRP3 inflammasome complex assembly], in Microglia, Cell Line, Transformed (PMID 32014472)
- N-(1,2,3,5,6,7-hexahydro-S-indacen-4-ylcarbamoyl)-4-(2-hydroxy-2-propanyl)-2-furansulfonamide inhibits the reaction [Acrylamide results in increased positive regulation of NLRP3 inflammasome complex assembly], in Cerebellum (PMID 32014472)
- NLRP3 gene mutant form inhibits the reaction [Acrylamide results in increased positive regulation of NLRP3 inflammasome complex assembly], in Cerebellum (PMID 32014472)
- NLRP3 protein promotes the reaction [Acrylamide results in increased positive regulation of NLRP3 inflammasome complex assembly], in Microglia, Cell Line, Transformed (PMID 32014472)
- Acetylcysteine inhibits the reaction [Acrylamide results in increased positive regulation of p38MAPK cascade], in Macrophages, Cell Line, Tumor (PMID 25531190)
- Acrylamide results in increased positive regulation of p38MAPK cascade, in Macrophages, Cell Line, Tumor (PMID 25531190)
- SB 203580 inhibits the reaction [Acrylamide results in increased positive regulation of p38MAPK cascade], in Macrophages, Cell Line, Tumor (PMID 25531190)
- Acrylamide results in increased positive regulation of reactive oxygen species biosynthetic process, in Macrophages, Cell Line, Tumor (PMID 25531190)
- Acrylamide results in increased positive regulation of reactive oxygen species biosynthetic process, in Embryo, Mammalian (PMID 36599426)
- ATF3 protein promotes the reaction [Acrylamide results in increased positive regulation of reactive oxygen species biosynthetic process], in Macrophages, Cell Line, Tumor (PMID 25531190)
- Acrylamide results in decreased positive regulation of stem cell differentiation, in Embryonic Stem Cells, Cells, Cultured (PMID 25786529)
- Acrylamide affects progesterone metabolic process, in Serum (PMID 34906654)
- [Acrylamide affects progesterone metabolic process] which results in decreased abundance of Progesterone, in Serum (PMID 34906654)
- Acrylamide results in increased protein oxidation, in Thymus Gland (PMID 29168405)
- Acrylamide results in increased protein oxidation, in Spleen (PMID 29168405)
- Carnitine inhibits the reaction [Acrylamide results in increased protein oxidation], in Thymus Gland (PMID 29168405)
- Carnitine inhibits the reaction [Acrylamide results in increased protein oxidation], in Spleen (PMID 29168405)
- Acrylamide results in increased protein ubiquitination, in Neurons, Cell Line, Tumor (PMID 37172712)
- TFEB protein inhibits the reaction [Acrylamide results in increased protein ubiquitination], in Neurons, Cell Line, Tumor (PMID 37172712)
- Acrylamide affects reactive oxygen species biosynthetic process, in Astrocytes, Cells, Cultured (PMID 28526328)
- Acrylamide results in increased reactive oxygen species biosynthetic process, in Microglia, Cells, Cultured (PMID 28526328)
- Acrylamide results in increased reactive oxygen species biosynthetic process, in Leydig Cells, Cell Line (PMID 31081568)
- [Acrylamide results in increased reactive oxygen species biosynthetic process] which results in increased abundance of Hydroxyl Radical, in Leydig Cells, Cell Line (PMID 31081568)
- Curcumin inhibits the reaction [[Acrylamide results in increased reactive oxygen species biosynthetic process] which results in increased abundance of Hydroxyl Radical], in Leydig Cells, Cell Line (PMID 31081568)
- Acrylamide affects reactive oxygen species metabolic process, in Epididymis, Spermatozoa (PMID 35032568)
- Acrylamide affects reactive oxygen species metabolic process, in Leydig Cells, Cell Line (PMID 36565847)
- [Acrylamide affects reactive oxygen species metabolic process] which results in increased abundance of Reactive Oxygen Species, in Epididymis, Spermatozoa (PMID 35032568)
- [Acrylamide affects reactive oxygen species metabolic process] which results in increased abundance of Reactive Oxygen Species, in Leydig Cells, Cell Line (PMID 36565847)
- Acrylamide affects regulation of mitochondrial membrane potential, in Embryo, Mammalian, Mitochondria (PMID 36997053)
- Acrylamide affects regulation of mitochondrial membrane potential, in Oocytes, Mitochondria (PMID 34569336)
- Acrylamide affects regulation of NIK/NF-kappaB signaling, in Astrocytes, Cells, Cultured (PMID 28526328)
- Acrylamide results in increased regulation of NIK/NF-kappaB signaling, in Microglia, Cells, Cultured (PMID 28526328)
- [Acrylamide co-treated with Alcohols] results in decreased Sertoli cell proliferation, in Sertoli Cells (PMID 25034941)
- Acrylamide results in decreased Sertoli cell proliferation, in Sertoli Cells (PMID 25034941)
- [[Acrylamide co-treated with Alcohols] affects spermatogenesis] which affects spermatocyte division, in Testis (PMID 25034941)
- Acrylamide affects spermatogenesis, in Testis (PMID 25034941)
- [Acrylamide co-treated with Alcohols] affects spermatogenesis, in Seminiferous Tubules (PMID 25034941)
- [[Acrylamide co-treated with Alcohols] affects spermatogenesis] which affects spermatogonial cell division, in Testis (PMID 25034941)
- Acrylamide results in decreased spermatogenesis, in Testis (PMID 21319176)
- Acrylamide results in decreased spermatogenesis, in Seminiferous Tubules (PMID 36565847)
- Acrylamide results in decreased spermatogenesis, in Epididymis (PMID 36565847)
- Acrylamide results in decreased spermatogenesis, in Spermatogonia (PMID 20158387)
- Acrylamide results in decreased spermatogenesis, in Spermatozoa (PMID 20158387)
- Dietary Fats promotes the reaction [Acrylamide results in decreased spermatogenesis], in Spermatogonia (PMID 20158387)
- Dietary Fats promotes the reaction [Acrylamide results in decreased spermatogenesis], in Spermatozoa (PMID 20158387)
- Acrylamide results in decreased sperm motility, in Epididymis, Spermatozoa (PMID 35032568)
- Acrylamide affects spindle assembly, in Ovary, Oocytes (PMID 39082229)
- [Acrylamide co-treated with Alcohols] results in increased superoxide dismutase activity, in Testis (PMID 25034941)
- Acrylamide promotes the reaction [Streptozocin results in decreased superoxide dismutase activity], in Liver (PMID 34896238)
- Acrylamide results in decreased superoxide dismutase activity, in Leydig Cells, Cell Line (PMID 31081568)
- Acrylamide results in decreased superoxide dismutase activity, in Ovary (PMID 34906654)
- Acrylamide results in decreased superoxide dismutase activity, in Epididymis, Spermatozoa (PMID 20158387)
- Acrylamide results in decreased superoxide dismutase activity, in Epididymis (PMID 20158387)
- Dietary Fats promotes the reaction [Acrylamide results in decreased superoxide dismutase activity], in Epididymis, Spermatozoa (PMID 20158387)
- Dietary Fats promotes the reaction [Acrylamide results in decreased superoxide dismutase activity], in Epididymis (PMID 20158387)
- Acrylamide affects testosterone biosynthetic process, in Serum (PMID 35032568, 36565847)
- [Acrylamide affects testosterone biosynthetic process] which results in decreased abundance of Testosterone, in Serum (PMID 35032568, 36565847)
- Acrylamide affects testosterone secretion, in Leydig Cells, Cell Line (PMID 36565847)
- [Acrylamide affects testosterone secretion] which results in decreased secretion of Testosterone, in Leydig Cells, Cell Line (PMID 36565847)
- Acrylamide affects tricarboxylic acid cycle, in Ovary (PMID 39082229)
- Acrylamide affects triglyceride metabolic process, in Serum (PMID 34896238)
- Acrylamide affects triglyceride metabolic process, in Liver (PMID 34896238)
- [Acrylamide affects triglyceride metabolic process] which results in decreased abundance of Triglycerides, in Serum (PMID 34896238)
- [Acrylamide affects triglyceride metabolic process] which results in decreased abundance of Triglycerides, in Liver (PMID 34896238)
- Acrylamide promotes the reaction [[Streptozocin affects triglyceride metabolic process] which results in decreased abundance of Triglycerides], in Serum (PMID 34896238)
- Acrylamide promotes the reaction [[Streptozocin affects triglyceride metabolic process] which results in decreased abundance of Triglycerides], in Liver (PMID 34896238)
